# RAX (retina and anterior neural fold homeobox)

Organism: Homo sapiens
Source: CollecTRI2
Regulator class: DNA-binding transcription factor
Content: signed links from curated resources and from text mining of abstracts (ExTRI2); counts in brackets are statements of an increase or a decrease

Activated targets (17):
- POMC (proopiomelanocortin): ExTRI2 (8 up, 0 down); PMID 27212025, 34329773
- SAG (S-antigen visual arrestin): GOA; PMID 10625658
- NOTCH1 (notch receptor 1): ExTRI2; PMID 10839357
- SHH (sonic hedgehog signaling molecule): ExTRI2; PMID 27212025, 32930382
- SOCS3 (suppressor of cytokine signaling 3): ExTRI2 (2 up, 0 down); PMID 37977220
- IRF1 (interferon regulatory factor 1): ExTRI2; PMID 16861340
- PDE6C (phosphodiesterase 6C): ExTRI2; PMID 24456169
- PRKRA (protein activator of interferon induced protein kinase EIF2AK2): ExTRI2; PMID 22214662
- SST (somatostatin): ExTRI2; PMID 27212025
- HES1 (hes family bHLH transcription factor 1): ExTRI2; PMID 10839357
- OTX2 (orthodenticle homeobox 2): ExTRI2 (2 up, 0 down); PMID 22090505
- TP53 (tumor protein p53): ExTRI2; PMID 22214662
- RHO (rhodopsin): ExTRI2; PMID 25986607
- GPR162 (G protein-coupled receptor 162): ExTRI2; PMID 23939786
- RCVRN (recoverin): ExTRI2; PMID 24456169
- EIF2AK2 (eukaryotic translation initiation factor 2 alpha kinase 2): ExTRI2 (22 up, 1 down); PMID 15299031, 26414443, 16574643, 25554729, 10336432, 12874289, 24715958, 16861340 and 7 more
- SOX2 (SRY-box transcription factor 2): ExTRI2; PMID 31135891

Repressed targets (3):
- AANAT (aralkylamine N-acetyltransferase): ExTRI2 (1 up, 1 down); PMID 28675567
- CDKN1A (cyclin dependent kinase inhibitor 1A): ExTRI2 (1 up, 1 down); PMID 26414443, 22214662
- RSPO2 (R-spondin 2): ExTRI2; PMID 29117559

Targets with no sign in the literature, given a positive sign by the database's default rules (5):
- CRX (cone-rod homeobox): ExTRI2; PMID 25986607
- FGF10 (fibroblast growth factor 10): ExTRI2; PMID 31135891
- FGF18 (fibroblast growth factor 18): ExTRI2; PMID 31135891
- LHX2 (LIM homeobox 2): ExTRI2; PMID 31135891
- NEIL3 (nei like DNA glycosylase 3): ExTRI2; PMID 30311321
